A glycan

[Properties]
- Mass: 864.8
- Composition: (GlcNAc)2 (LFuc)1 (Man)1 (Xyl)1

This glycan is (GlcNAc)2 (LFuc)1 (Man)1 (Xyl)1.
KEGG glycan G03216
